Relations of Homo sapiens SLCO3A1 in Recon X, through Pathway Commons
The pairs below are inferred automatically from reactions and complexes. Any citations are for those, not for the pair itself.

SLCO3A1 catalyses a step that follows the step catalysed by ABCC4 [PMID 8787677, 9334206, 11447229, 12507753, 12637526, 12835412]; CA1 [PMID 7574487, 8787677, 9007731, 9334206, 11101628, 11172051 and 3 more]; CA12 [PMID 7574487, 8787677, 9007731, 9334206, 11101628, 11172051 and 3 more]; CA13 [PMID 7574487, 8787677, 9007731, 9334206, 11101628, 11172051 and 3 more]; CA2 [PMID 7574487, 8787677, 9007731, 9334206, 11101628, 11172051 and 3 more]; CA3 [PMID 7574487, 8787677, 9007731, 9334206, 11101628, 11172051 and 3 more]; CA4 [PMID 7574487, 8787677, 9007731, 9334206, 11101628, 11172051 and 3 more]; CA7 [PMID 7574487, 8787677, 9007731, 9334206, 11101628, 11172051 and 3 more]; CA9 [PMID 7574487, 8787677, 9007731, 9334206, 11101628, 11172051 and 3 more]; RRM1 [PMID 8787677, 9007731, 9334206, 12507753, 14722772]; RRM2 [PMID 8787677, 9007731, 9334206, 12507753, 14722772]; RRM2B [PMID 8787677, 9007731, 9334206, 12507753, 14722772]; SLC11A2 [PMID 8787677, 9007731, 9334206, 11076394, 11076396, 12507753 and 1 more]; SLC13A3 [PMID 8787677, 9007731, 9334206, 11076394, 11076396, 12507753 and 1 more]; SLC22A1 [PMID 8787677, 9187257, 9334206, 12507753, 12827517, 12883891]; SLC22A2 [PMID 8787677, 9187257, 9334206, 12507753, 12827517, 12883891]; SLC26A1 [PMID 8787677, 9007731, 9334206, 12507753, 12759755]; SLC26A11 [PMID 8787677, 9007731, 9334206, 12507753, 12759755]; SLC26A2 [PMID 8787677, 9007731, 9334206, 12507753, 12759755]; SLC26A3 [PMID 8787677, 9007731, 9334206, 12507753, 12759755]; SLC26A7 [PMID 8787677, 9007731, 9334206, 12507753, 12759755]; SLC26A9 [PMID 8787677, 9007731, 9334206, 12507753, 12759755]; SLC4A1 [PMID 8787677, 9007731, 9334206, 11302728, 12027221, 12507753 and 1 more]; SLC4A10 [PMID 8787677, 9007731, 9334206, 12507753, 14722772]; SLC4A2 [PMID 8787677, 9007731, 9334206, 11302728, 12027221, 12507753 and 1 more].
SLCO3A1 catalyses a step that follows the step catalysed by SLC4A7 [PMID 8787677, 9007731, 9334206, 10993873, 11875267, 12507753 and 1 more]; SLC4A8 [PMID 8787677, 9007731, 9334206, 12507753, 14722772]; SLC4A9 [PMID 8787677, 9007731, 9334206, 11302728, 12027221, 12507753 and 1 more]; SLC7A9 [PMID 8787677, 9007731, 9334206, 11076394, 11076396, 12507753 and 1 more]; SLCO1A2 [PMID 8787677, 9007731, 9334206, 12507753]; SLCO1B1 [PMID 8787677, 9007731, 9334206, 10358072, 12507753]; SLCO1C1 [PMID 8787677, 9007731, 9334206, 12507753]; SLCO2A1 [PMID 8787677, 9007731, 9334206, 12507753]; SLCO2B1 [PMID 8787677, 9007731, 9334206, 12507753]; SLCO4A1 [PMID 8787677, 9007731, 9334206, 12507753]; SULT1E1 [PMID 8185618, 9007731, 9334206, 11535246, 12507753].
SLCO3A1 catalyses a step that precedes the step catalysed by ABCC4 [PMID 8787677, 9334206, 11447229, 12507753, 12637526, 12835412]; ACACA [PMID 8787677, 9007731, 9334206, 12507753]; ACACB [PMID 8787677, 9007731, 9334206, 12507753]; CA1 [PMID 7574487, 8787677, 9007731, 9334206, 11101628, 11172051 and 3 more]; CA12 [PMID 7574487, 8787677, 9007731, 9334206, 11101628, 11172051 and 3 more]; CA13 [PMID 7574487, 8787677, 9007731, 9334206, 11101628, 11172051 and 3 more]; CA2 [PMID 7574487, 8787677, 9007731, 9334206, 11101628, 11172051 and 3 more]; CA3 [PMID 7574487, 8787677, 9007731, 9334206, 11101628, 11172051 and 3 more]; CA4 [PMID 7574487, 8787677, 9007731, 9334206, 11101628, 11172051 and 3 more]; CA7 [PMID 7574487, 8787677, 9007731, 9334206, 11101628, 11172051 and 3 more]; CA9 [PMID 7574487, 8787677, 9007731, 9334206, 11101628, 11172051 and 3 more]; CAD [PMID 8787677, 9007731, 9334206, 12507753]; CBR1 [PMID 8740524, 8787677, 9334206, 9740676, 12507753]; RRM1 [PMID 8787677, 9007731, 9334206, 12507753, 14722772]; RRM2 [PMID 8787677, 9007731, 9334206, 12507753, 14722772]; RRM2B [PMID 8787677, 9007731, 9334206, 12507753, 14722772]; SLC11A2 [PMID 8787677, 9007731, 9334206, 11076394, 11076396, 12507753 and 1 more]; SLC13A3 [PMID 8787677, 9007731, 9334206, 11076394, 11076396, 12507753 and 1 more]; SLC22A1 [PMID 8787677, 9187257, 9334206, 12507753, 12827517, 12883891]; SLC22A2 [PMID 8787677, 9187257, 9334206, 12507753, 12827517, 12883891]; SLC26A1 [PMID 8787677, 9007731, 9334206, 12507753, 12759755]; SLC26A11 [PMID 8787677, 9007731, 9334206, 12507753, 12759755]; SLC26A2 [PMID 8787677, 9007731, 9334206, 12507753, 12759755]; SLC26A3 [PMID 8787677, 9007731, 9334206, 12507753, 12759755]; SLC26A7 [PMID 8787677, 9007731, 9334206, 12507753, 12759755].
SLCO3A1 catalyses a step that precedes the step catalysed by SLC26A9 [PMID 8787677, 9007731, 9334206, 12507753, 12759755]; SLC4A1 [PMID 8787677, 9007731, 9334206, 11302728, 12027221, 12507753 and 1 more]; SLC4A10 [PMID 8787677, 9007731, 9334206, 12507753, 14722772]; SLC4A2 [PMID 8787677, 9007731, 9334206, 11302728, 12027221, 12507753 and 1 more]; SLC4A7 [PMID 8787677, 9007731, 9334206, 10993873, 11875267, 12507753 and 1 more]; SLC4A8 [PMID 8787677, 9007731, 9334206, 12507753, 14722772]; SLC4A9 [PMID 8787677, 9007731, 9334206, 11302728, 12027221, 12507753 and 1 more]; SLC7A9 [PMID 8787677, 9007731, 9334206, 11076394, 11076396, 12507753 and 1 more]; SLCO1A2 [PMID 8787677, 9007731, 9334206, 12507753]; SLCO1B1 [PMID 8787677, 9007731, 9334206, 10358072, 12507753]; SLCO1C1 [PMID 8787677, 9007731, 9334206, 12507753]; SLCO2A1 [PMID 8787677, 9007731, 9334206, 12507753]; SLCO2B1 [PMID 8787677, 9007731, 9334206, 12507753]; SLCO4A1 [PMID 8787677, 9007731, 9334206, 12507753]; STS [PMID 2668275, 6957717, 9007731, 9334206, 12507753].
SLCO3A1 controls transport of the chemical estrone 3-sulfate(1-) [PMID 9007731, 9334206, 12507753]; hydrogencarbonate [PMID 8787677, 9007731, 9334206, 12507753]; prostaglandin E2(1-) [PMID 8787677, 9334206, 12507753].